Pathway figure: MDM2-p53 pathway revisited
Paper: The MDM2-p53 pathway revisited. Subhasree Nag, et al. J Biomed Res. 2013 Jul;27(4):254-271. PMC3721034, F5
Possible Homo sapiens genes, matched automatically to the figure's text: RPL26, RNF2, MDM2, RYBP, JMY, PML, HIPK2

Caption: Ribosomal proteins (RP-both the large subunit and small subunits) form a complex with p53 and MDM2 to inhibit MDM2-mediated p53 ubiquitination and stabilization of p53. ARF and PML sequester the MDM2 in the nucleolus, inhibiting MDM2 from binding and degrading p53. CK1 phosphorylates p53 at Thr18 in response to stress and DNA damage and, along with p53, localizes to the PML nuclear bodies. MDMX forms heteroligomers with MDM2 and induces p53 degradation. PA28γ protein interacts with both MDM2 and p53 proteins and promotes the MDM2-p53 interaction, leading to enhanced MDM2-mediated p53 ubiquitination and degradation. RYBP interacts with MDM2 to decrease MDM2-mediated p53 ubiquitination while RNF2 promotes p53 degradation. HIPK2, tumor suppressor (Ts) protein phosphorylates MDM2, promoting its proteasomal degradation while the Rb Ts forms a ternary complex with p53 and MDM2.
